# (Gal)2 (GalNAc)1 (Glc)1 (Neu5Gc)1 (S)1 (Cer)1
KEGG glycan G10438

Properties
- Mass: 1076.9 (Cer)
- Composition: (Gal)2 (GalNAc)1 (Glc)1 (Neu5Gc)1 (S)1 (Cer)1

Cross-references
- CCSD
- GlyTouCan: G12848IK
- JCGGDB: JCGG-STR015343
